# Thiogalactoside
KEGG compound C02327

Properties:
- Formula: C6H11O5SR

Cross-references:
- PubChem: 5378
- ChEBI: 9552
